Compound: A-Norpregn-3(5)-ene-2,20-dione
KEGG compound C15263
Also called: A-Norprogesterone

[Properties]
  Formula: C20H28O2
  Exact mass: 300.2089
  Mol weight: 300.4351

[Cross-references]
  PubChem: 17396260
  ChEBI: 79765
  NIKKAJI: J2.792.280E
